Automatic matches of the figure's words to Homo sapiens gene names (unchecked): AKR1C3, HSD3B1, CYP17A1, AR, SRC, TF

Caption: AR signaling pathway and targeted therapeutic strategies against AR. AR can regulate the proliferation, migration, and invasiveness in BC through genomic and/or nongenomic pathways. CYP17A1 is the enzyme that converts androgen precursors into DHEA, HSD3β1 catalyzes DHEA to AD, while AKR1C3 converts AD to testosterone; finally, testosterone is catalyzed to DHT by 5α-reductase. In the genomic way of AR activation, DHT binds and activates AR, which disassociates from heat shock proteins and forms dimers, which translocate to the nucleus, where gene transcription is modulated by binding to the androgen response elements of target genes. In the nongenomic way of AR activation, ERK-mediated AR signaling involves phosphoinositide 3-kinase (PI3K), Src proteins, and Ras GTPase. Abiraterone acetate selectively and irreversibly blocks CYP17A1 activity. Drugs: Seviteronel is a CYP17A1 inhibitor. Bicalutamide is a first-generation and Enzalutamide a second-generation AR antagonist that blocks androgens binding to AR. Enzalutamide also inhibits AR nuclear translocation and AR-mediated transcription. In the nongenomic way of AR activation, the use of AR antagonists/inhibitors of AR-activated proteins that disrupts the AR/src association could be a starting point to reduce BC cell proliferation. Abbreviations: AD—androstenedione; AKR1C3—aldo-keto reductase family 1 member C3; AP—androgen precursors; AR—androgen receptor; ARE—androgen receptor element; CYP17A1—cytochrome P450 c17; DHEA—dehydroepiandrosterone; DHT—dihydrotestosterone; HSP—heat shock protein; HSD3β1—human 3-beta-hydroxysteroid dehydroxynase/delta5-4 isomerase type 1; T—testosterone; TF—transcription factor.
Paper: Androgen Receptor in Breast Cancer—Clinical and Preclinical Research Insights. Aristomenis Anestis, et al. Molecules. 2020 Jan;25(2):358. PMC7024330, Figure 2
Pathway figure: AR signaling pathway and targeted therapeutic strategies against AR
